Organism: Shewanella loihica (strain ATCC BAA-1088 / PV-4)

Sub-pathway: 1,4-dihydroxy-2-naphthoate from chorismate
Step 2 of 7: 2-succinyl-5-enolpyruvyl-6-hydroxy-3-cyclohexene-1-carboxylate synthase, gene menD (Shew_3599), UniProt A3QJ17, EC 2.2.1.9
  isochorismate + 2-oxoglutarate + H(+) = 5-enolpyruvoyl-6-hydroxy-2-succinyl-cyclohex-3-ene-1-carboxylate + CO2 [RHEA:25593]
  Cofactors: Mg(2+), Mn(2+), thiamine diphosphate
  Function: Catalyzes the thiamine diphosphate-dependent decarboxylation of 2-oxoglutarate and the subsequent addition of the resulting succinic semialdehyde-thiamine pyrophosphate anion to isochorismate to yield 2-succinyl-5-enolpyruvyl-6-hydroxy-3-cyclohexene-1-carboxylate (SEPHCHC).
  Evidence for the pathway: by sequence model

Pathway: 1,4-dihydroxy-2-naphthoate biosynthesis (quinol/quinone metabolism) in Shewanella loihica (strain ATCC BAA-1088 / PV-4).
